Curated chemical-gene interactions, Comparative Toxicogenomics Database
Organism: Cavia porcellus

Effects on cell and tissue processes:
- the compound inhibits the reaction [Arsenic Trioxide results in increased negative regulation of potassium ion transport], in Cells, Cultured (PMID 23474023)

Compound: Thioctic Acid (MeSH D008063)
